Modelling Stimulation-Sectretion Coupling in a Chromaffin Cell (CellML model)

Publication: PMID 14730449

This is the original unchecked version of the model imported from the previous CellML model repository, 24-Jan-2006.
Adrenal chromaffin cells have been used extensively for studying the mechanisms involved in stimulation-secretion coupling, namely electrophysiological progesses, signal transduction pathways, calcium homeostasis, and exocytotic processes. However, despite the accululation of large quantities of experimental data, a clear understanding of how these processes interact is lacking. In the Warashina and Ogura 2004 publication described here, the authors present a mathematical model which describes a chromaffin cell (see the figure below). This model is able to simulate the cell's secretory responses, including the process of stimulation-secretion coupling.
The complete original paper reference is cited below:
Modeling of stimulation-secretion coupling in a chromaffin cell, A. Warashina and T. Ogura, 2004, European Journal of Physiology , 448, 369-391. (A Full text (HTML) and PDF versions of the article are available to subscribers on the European Journal of Physiology website. PubMed ID: 14730449
Model simulations were carried out using the NEURON simulation environment. The simulations were able to reproduce several of the experimental results reported in the literature.

Component membrane
  values: Cm = 1 microF per cm2
  d(V)/dtime = (-(i_sp + i_Na + i_K + i_l + i_Ca + i_SK + i_ex)) / Cm
Component excitatory_synapse
  values: L = 0.016 microS, E_rev = -7 millivolt, tau1 = 1 millisecond, tau2 = 6.3 millisecond
  i_sp = G * (V - E_rev)
  G = L * tau1 - D * tau2
Component sodium_channel
  values: g_Na = 40 milliS per cm2, E_Na = 50 millivolt
  i_Na = g_Na * m^3 * h * (V - E_Na)
Component sodium_channel_m_gate
  alpha_m = 0.109 * (V + 38) / (1 - exp((-(V + 38)) / 5))
  beta_m = 0.0744 * (V + 38) / (exp((V + 38) / 5) - 1)
  d(m)/dtime = alpha_m * (1 - m) - beta_m * m
Component sodium_channel_h_gate
  alpha_h = 0.0192 * exp((-(55 + V)) / 15)
  beta_h = 2.48 / (1 + exp((17 - V) / 21))
  d(h)/dtime = alpha_h * (1 - h) - beta_h * h
Component potassium_channel
  values: g_K = 1.2 milliS per cm2
  i_K = g_K * n^4 * (V - E_K)
Component potassium_channel_n_gate
  alpha_n = 0.012 * (V + 45) / (1 - exp((-(45 + V)) / 5))
  beta_n = 0.204 * exp((-(V + 50)) / 40)
  d(n)/dtime = alpha_n * (1 - n) - beta_n * n
Component leak_channel
  values: g_l = 1.6 milliS per cm2, E_l = -65 millivolt
  i_l = g_l * (V - E_l)
Component calcium_channel
  values: PCa = 2 micrometre per second, Cao = 2 millimolar
  i_Ca = PCa * m^2 * h * ghk
  ghk = V * (2 * F)^2 / (R * T) * (Cao - Ca0 * exp(2 * V * F / (R * T))) / (1 - exp(2 * V * F / (R * T)))
Component calcium_channel_m_gate
  alpha_m = 5 / (1 + exp((-0.075) * (V - 5)))
  beta_m = 0.05 * (V - 2) / (1 - exp((V - 2) / 8))
  d(m)/dtime = alpha_m * (1 - m) - beta_m * m
Component calcium_channel_h_gate
  values: Ff = 0.79, Fm = 0, Fs = 0, tau_f = 500 millisecond
  h = Ff * exp((-time) / tau_f) + Fm * exp((-time) / tau_m) + Fs * exp((-time) / tau_s) + Fr
Component calcium_dependent_potassium_channel
  values: g_SK = 3 milliS per cm2
  i_SK = g_SK * m^2 * (V - E_K)
Component calcium_dependent_potassium_channel_m_gate
  values: beta_k = 0.1 metre per second, n_SK = 1.7, Cac = 700 nanomolar
  m_infinity = Car / (1 + Car)
  tau_m = 1 / (beta_k * (1 + Car))
  Car = (Ca0 / Cac)^n_SK
  d(m)/dtime = (-(m - m_infinity)) / tau_m
Component buffered_calcium_diffusion
  values: k1b = 100 per millimolar per millisecond, k2b = 10 per millisecond, DCa = 0.22 micrometre2 per millisecond, TBu = 4 millimolar
  Cai = CaBu * k2b - Cai * Bu * k1b
  Bu = CaBu * k2b - Cai * Bu * k1b
  CaBu = Cai * Bu * k1b - CaBu * k2b
  FCai = (Cai2 - Cai) * DCa * Ai2 / delta_r
  kfc = DCa * Ai2 / (delta_r * vol_i)
  kbc = DCa * Ai2 / (delta_r * vol_i)
Component calcium_extrusion
  values: Vmax = 3 microA per cm2, Kex = 830 nanomolar, Ca_rest = 100 nanomolar
  i_ex = Vmax * Ca0 / (Kex + Ca0) - Vmax * Ca_rest / (Kex + Ca_rest)
Component calcium_triggered_exocytosis
  values: a1 = 9e-06 per millisecond, a2 = 5.5e-06 per millisecond, a3 = 2.3e-05 per micromolar3 per millisecond, b1 = 1.2 micromolar, A = 2000
  k1f = a1 * Ca0 / (b1 + Ca0)
  k1b = a2
  k2 = a3 * Ca0^3
  B = A * k1f - (B * k1b + B * k2)
  C = B * k2
  SR = k2 * B
Component calcium_indicator
  values: k1d = 500 per millimolar per millisecond, TDy = 5 micromolar, Ddy = 0.05 micrometre2 per millisecond, Dkd = 240 nanomolar, F0 = 0.36
  Dy = Dyi2 * kbd - Dy * kfd
  kfd = Ddy * Ai2 / (delta_r * vol_i)
  kbd = Ddy * Ai2 / (delta_r * vol_i)
  CaDy = Dy * Cai * k1d - CaDy * k2d
  FDy = (1 - F0) * FCaDy + F0
Component calcium_concentration
  d(Ca0)/dtime = kbc * Ca1 + k2b * CaBu + k2d * CaDy - ((i_Ca + i_ex) * A0 / (2 * F * vol0) + kfc * Ca0 + k1b * Bu * Ca0 + k1d * Dy * Ca0)
Component model_parameters
  values: R = 8.3144 joule per mole kelvin, T = 310.15 kelvin, F = 96485 coulomb per mole, E_K = -80 millivolt, diameter = 15 micrometre, Nc = 6
  delta_r = diameter / (2 * (Nc - 1))